NR1H2 (Homo sapiens): relations recorded in PhosphoSitePlus

NR1H2 has its phosphorylation controlled by CAMK2G [PMID 21331046].